Pathway: tricarboxylic acid cycle
Organism: Arthrobacter sp. (strain FB24)

Class: Carbohydrate metabolism

Sub-pathway: succinate from succinyl-CoA (ligase route)
Step 1 of 1: Succinate--CoA ligase [ADP-forming] subunit beta, gene sucC (Arth_0815), UniProt A0JT43, EC 6.2.1.5
  succinyl-CoA + ADP + phosphate => succinate + ATP + CoA [RHEA:17661]
  succinyl-CoA + GDP + phosphate => GTP + succinate + CoA [RHEA:22120]
  Cofactors: Mg(2+)
  Evidence for the pathway: by sequence model
